Automatic matches of the figure's words to Homo sapiens gene names (unchecked): ZNRF3, RNF43, LRP6, LRP5, APC, CTNNB1, TRAF6, JUN, GSK3B, XIAP, TNF

Caption: Regulation of Wnt/β-catenin signaling and oncogenic NF-κB pathway by ubiquitylating enzymes in CRC. Transmembrane E3 ligases RNF43 and ZNRF3 utilize disheveled segment polarity protein (DVL) as an adaptor to induce the endocytosis of Frizzled–LRP5/6 complex and abrogation of Wnt signaling. Binding of Wnt proteins to Wnt receptors results in the inactivation of GSK3β. β-catenin remains unphosphorylated, and it translocates to the nucleus where it binds to the LEF/TCF transcription complex, activating Wnt/β-catenin downstream target gene transcription. In the absence of Wnt, the scaffolding protein AXIN assembles a multiprotein destruction complex that consists of β-catenin, APC and GSK3β. β-catenin is phosphorylated by GSK3β and recognized by SCF-β-TrCP, leading to ubiquitylation and degradation of β-catenin. XIAP induces monoubiquitylation of TLE and releases TLE from the TCF/LEF complex, thereby initiating a canonical Wnt transcriptional program in CRC. K63-linked ubiquitylation of TRAF6 leads to the recruitment of the IKK (IκB kinase) complex (α, β, γ) and activation of IKK through TRAF6-mediated polyubiquitination. Activation of IKK kinase complex results in SCF-β-TrCP-mediated ubiquitination and proteasomal degradation of IκB (inhibitor of NF-κB kinase), thereby enabling the translocation of p50 and p65 to the nucleus and induction of NF-κB target genes, leading to positive regulation of NF-κB signaling. FBW7 preferentially targets phosphorylated JUN both by GSK3β or JNK and promotes JUN degradation in the proteasome. Accordingly, FBW7 depletion results in accumulation of phosphorylated JUN and stimulation of AP-1 activity. AP-1, activator protein 1; AXIN, axis inhibition protein; DVL, disheveled segment polarity protein; FBW7, F-box and WD repeat domain-containing 7; GSK3β, glycogen synthase kinase-3 beta; JUN, AP-1 transcription factor subunit; LEF/TCF, lymphoid enhancer factor/T-cell factor; LRP5/6, low-density lipoprotein receptor-related protein 5/6; TRAF6, tumor necrosis factor receptor-associated factor; XIAP, X-chromosome-linked inhibitor of apoptotic proteins.
Paper: Functional significance and therapeutic implication of ring-type E3 ligases in colorectal cancer. L Liu, et al. Oncogene. 2018 Jan 11;37(2):148-159. PMC5770599, Figure 2
Pathway figure: Regulation of Wnt/Beta-catenin signaling and oncogenic NFKB pathway by ubiquitylating enzymes in CRC
